A KEGG ortholog group

[Functional classification]
  KEGG Orthology (KO) > Brite Hierarchies > RNA family > Non-coding RNAs
  Non-coding RNAs > Small non-coding RNA > Micro RNA

Name of this ortholog: microRNA 429
KEGG ortholog K17019
Symbol: MIR429

[Genes in model organisms]
  Homo sapiens (human): MIR429
  Mus musculus (house mouse): Mir429
  Rattus norvegicus (rat): Mir429
  Danio rerio (zebrafish): dre-mir-429, mir429b

[References]
  Wang HF et al. MiR-429 regulates the proliferation and apoptosis of nephroblastoma cells through targeting c-myc. Eur Rev Med Pharmacol Sci 22:5172-5179 (2018) doi:10.26355/eurrev_201808_15713
